MNXR119299: reaction in the MetaNetX namespace

Reaction: alpha-D-ribofuranose 5-phosphate = 5-O-phosphono-beta-D-ribofuranose
Mass and charge balanced.
Compounds:
- alpha-D-ribofuranose 5-phosphate (MNXM1363910; chebi:18189), C5H11O8P, charge 0, SMILES O=P(O)(O)OC[C@H]1O[C@H](O)[C@H](O)[C@@H]1O
- 5-O-phosphono-beta-D-ribofuranose (MNXM38271; chebi:45425), C5H11O8P, charge 0, SMILES O=P(O)(O)OC[C@H]1O[C@@H](O)[C@H](O)[C@@H]1O

The same reaction in each source database:
- MetaCyc RXN-15345: alpha-D-ribose 5-phosphate => beta-D-ribose 5-phosphate
- ModelSEED rxn41170: alpha-D-Ribose 5-phosphate = 5-O-phosphono-beta-D-ribofuranose
- ModelSEED rxn48039: 5-O-phosphono-beta-D-ribofuranose = ribose-5-phosphate
